PRKG1-AS1 (Homo sapiens): relations recorded in Comparative Toxicogenomics Database

PRKG1-AS1 is affected by sodium arsenite [PMID 34032870]; triclosan [PMID 30510588].